SLITRK5: innate immunity interactions
Curated in InnateDB. Organism: Homo sapiens.

SLITRK5 interacts with CEBPD (physical association; SLITRK5 dna). chromatin immunoprecipitation array, keratinocyte, breast, PMID 21072181